Target: PPP1R3A
Organism: Homo sapiens
Identifier: Q16821
Protein name: Protein phosphatase 1 regulatory subunit 3A

Regulation collected from pathway and interaction resources:
1. RPS6KA1 (Ribosomal protein S6 kinase alpha-1) activates PPP1R3A [HPRD, HPRD-phos, PhosphoNetworks, PhosphoPoint, PhosphoSite, SIGNOR, iPTMnet, phosphoELM; PMID 10648825, 2152882, 2558013]
2. RPS6KA3 (Ribosomal protein S6 kinase alpha-3) acts on PPP1R3A [HPRD, Kinexus, NetworKIN, PhosphoSite, iPTMnet, phosphoELM; PMID 10648825, 17570479, 10748124]
3. PRKACA (cAMP-dependent protein kinase catalytic subunit alpha) acts on PPP1R3A [HPRD, Kinexus, PhosphoSite, phosphoELM; PMID 10648825, 2558013]
4. PPP1R3A (Protein phosphatase 1 regulatory subunit 3A) acts on PPP1R3A [HPRD, HPRD-phos; PMID 2558013]
5. Signalling regulators without a cited paper, each activates PPP1R3A: INS, INSR [Wang]
6. Signalling regulators without a cited paper, each acts on PPP1R3A: PRKX, PRKY [HPRD, PhosphoSite, phosphoELM]
7. Phosphorylation at Ser46 by RPS6KA1 [HPRD, KEA, PhosphoNetworks, PhosphoSite, SIGNOR; PMID 10648825]; RPS6KA3 [HPRD, KEA, PhosphoSite; PMID 10648825]; PRKACA [KEA; PMID 10648825]
8. Phosphorylation at Ser48 by RPS6KA1 [KEA, phosphoELM; PMID 10648825, 2152882]; PRKACA [phosphoELM]; PRKX [phosphoELM]; PRKY [phosphoELM]
9. Dephosphorylation at Ser65 by PPP1R3A [HPRD; PMID 2558013]
10. Phosphorylation at Ser65 by RPS6KA1 [KEA, PhosphoNetworks; PMID 10648825, 2558013]; RPS6KA3 [HPRD, KEA, PhosphoSite, phosphoELM; PMID 10648825, 17570479]; PRKACA [HPRD, KEA, PhosphoSite, phosphoELM; PMID 10648825, 2558013]; PRKX [HPRD, PhosphoSite, phosphoELM]; PRKY [HPRD, PhosphoSite, phosphoELM]

Intercellular roles and location: intracellular, transmembrane, transmembrane predicted